CEP250: pathway-derived functional interactions
Reactome functional interaction network. Organism: Homo sapiens.

CEP250 acts on [catalysis] RAB8A.
CEP250 is acted on by [activation] SEPTIN2.
CEP250 is acted on by [catalysis, same complex, shared input] PLK1.
CEP250 is functionally linked, without direction, to [same complex, shared input] AHI1, AJUBA, B9D1, B9D2, BORA, C2CD3, CC2D2A, CEP164, CEP83, CEP89, FBF1, HMMR, MARK4, MKS1, MZT1, MZT2A, MZT2B, NEDD1, NME7, NPHP1, NPHP4, NUMA1, RAB11A, RAB3IP, RPGRIP1L, SCLT1, TCTN1, TCTN2, TCTN3, TMEM216, TMEM67, TPX2, TTBK2, TUBG1, TUBG2, TUBGCP2, TUBGCP3, TUBGCP4, TUBGCP5, TUBGCP6.
CEP250 is functionally linked, without direction, to [same complex] ACTR1A, AKAP9, ALMS1, AURKA, CCP110, CDK1, CDK5RAP2, CEP131, CEP135, CEP152, CEP162, CEP192, CEP290, CEP41, CEP43, CEP57, CEP63, CEP70, CEP72, CEP76, CEP78, CEP97, CETN2, CKAP5, CLASP1, CNTRL, CPAP, CSNK1D, CSNK1E, DCTN1, DCTN2, DCTN3, DYNC1H1, DYNC1I2, DYNLL1, HAUS1, HAUS2, HAUS3, HAUS4, HAUS5, HAUS6, HAUS7, HAUS8, HSP90AA1, IQCB1, KIF24, MAPRE1, NDE1, NEK2, NINL, ODF2, OFD1, PAFAH1B1, PCM1, PCNT, PLK4, PPP2R1A, PRKACA, PRKAR2B, SDCCAG8, SFI1, SSNA1, TUBA1A, TUBA4A, TUBB, TUBB4A, TUBB4B, YWHAE, YWHAG.